Caption: TIAs biosynthetic pathway and relative genes in C. roseus. Unbroken arrows indicate single enzymatic conversions and broken arrows indicate multiple enzymatic steps.
Paper: Induction and Flow Cytometry Identification of Tetraploids from Seed-Derived Explants through Colchicine Treatments in Catharanthus roseus (L.) G. Don. Shi-Hai Xing, et al. J Biomed Biotechnol. 2011;2011:793198. PMC3110335, F1
Pathway figure: TIAs biosynthetic pathway and relative genes in C
